Possible Homo sapiens genes, matched automatically to the figure's text: ACSL1, ACSL6, DCR, DCXR, PRH1, TNFSF14

Caption: A proposed working model of plant cuticle genes involved in organ initiation and development during the skotomorphogenesis-to-photomorphogenesis transition.During etiolated growth, genes involved in cuticle synthesis, such as BDG1, LACS2, and DCR, gradually increase in expression to promote chloroplast development, the auxin signaling pathway, and the expression of PIFs and HLS1 and to repress protein synthesis, resulting in proper skotomorphogenesis. During photomorphogenesis, light signaling represses the expression of BDG1, LACS2, and DCR and consequent cuticle synthesis, which lead to de-repressed expression of cell-cycle genes, increased CK activity, and hypoxia, resulting in the activation of SAM and consequent organ initiation and development
Paper: Plant cuticles repress organ initiation and development during skotomorphogenesis in Arabidopsis. Yuru Ma, et al. Plant Commun. 2024 Jun 10;5(6). PMC11211553, F7
Pathway figure: Proposed working model of plant cuticle genes involved in organ initiation and development during the skotomorphogenesis-to-photomorphogenesis transition
